Neurotrophic factor-mediated Trk receptor signaling
Signed pathway graph from NCI-PID. Organism: Homo sapiens.
Genes (44): ABL1, ARHGAP32, BDNF, CCND1, CDC42, CRK, CRKL, DNAJA3, DNM1, DOCK1, DYNLT1, EHD4, ELMO1, FAIM, FRS2, GAB1, GAB2, GIPC1, GRB2, KIDINS220, MAGED1, MAP2K1, MATK, NEDD4L, NGF, NGFR, NTRK1, NTRK2, NTRK3, PAK1, PLCG1, PTPN11, RAC1, RAPGEF1, RASA1, RASGRF1, RGS19, RIT1, SH2B1, SHC1, SOS1, SQSTM1, STAT3, TIAM1

GTP activates or gives rise to (+) RIT1/GTP; RIN/GTP; Rap1/GTP; CDC42/GTP; PAK1; RhoG/GTP; GDP; RAS family/GTP
NT3 (dimer)/TRKA is a complex of NGFR, NTRK1, NT3 (dimer)
NT3 (dimer)/TRKB is a complex of NGFR, NTRK2, NT3 (dimer)
PI3K activates or gives rise to (+) NGF (dimer)/TRKA
CDC42/GDP activates or gives rise to (+) GDP; CDC42/GTP
EHD4 activates or gives rise to (+) NGF/NGFR-active; BDNF (dimer)/TRKB
NGF/NGFR-active activates or gives rise to (+) RIT1/GTP; RIN/GTP; SHC1; PLCG1; KIDINS220
FRS2 family activates or gives rise to (+) FRS2 family-active; SHC1
SHC1 activates or gives rise to (+) FRS2 family-active
SHC/GRB2/SOS1 is a complex of GRB2/SOS1, SHC1
SHC/GRB2/SOS1 activates or gives rise to (+) RAS family/GTP
FRS2 family/GRB2/SOS1 is a complex of NGF/NGFR-active, GRB2/SOS1, FRS2 family-active
FRS2 family/GRB2/SOS1 activates or gives rise to (+) RAS family/GTP
RAC1/GDP activates or gives rise to (+) GDP; PAK1
RAP1/GDP activates or gives rise to (+) GDP; Rap1/GTP
RIN/GDP activates or gives rise to (+) GDP; RIN/GTP
RIT1/GDP activates or gives rise to (+) GDP; RIT1/GTP
RhoG/GDP activates or gives rise to (+) GDP; RhoG/GTP
TRKA/c-Abl is a complex of ABL1, NTRK1
BDNF (dimer)/TRKB is a complex of NTRK2, BDNF (dimer)
BDNF (dimer)/TRKB activates or gives rise to (+) Rap1/GTP; CDC42/GTP; SHC 2-3
BDNF (dimer)/TRKB/GIPC is a complex of DYNLT1, GIPC1, BDNF (dimer)/TRKB
KIDINS220/CRKL is a complex of CRKL, KIDINS220
KIDINS220/CRKL/C3G is a complex of RAPGEF1, KIDINS220/CRKL
KIDINS220/CRKL/C3G activates or gives rise to (+) Rap1/GTP
ERK1-2 activates or gives rise to (+) ERK1-2-active
SHC/GRB2/SOS1/GAB1 is a complex of NGF/NGFR-active, GAB1, SHC/GRB2/SOS1
SHC/GRB2/SOS1/GAB1 activates or gives rise to (+) MAP2K1
SHC/Grb2/SOS1/GAB1/PI3K is a complex of PI3K, SHC/GRB2/SOS1/GAB1
JNK cascade promotes (+) Schwann cell development (process)
TRKA/NEDD4-2 is a complex of NEDD4L, NTRK1
NGF (dimer)/TRKA/NEDD4-2 is a complex of TRKA/NEDD4-2, NGF (dimer)
NGF (dimer)/TRKA/NEDD4-2 promotes (+) ubiquitin-dependent protein catabolic process (process)
NT-4/5 (dimer)/TRKB is a complex of NGFR, NTRK2, NT-4/5 (dimer)
NT3 (dimer)/TRKC is a complex of NTRK3, NT3 (dimer)
NT3 (dimer)/TRKC activates or gives rise to (+) DBS
DBS activates or gives rise to (+) CDC42/GTP
CDC42/GTP promotes (+) Schwann cell development (process); axon guidance (process)
SHC/RasGAP is a complex of NGF/NGFR-active, RASA1, SHC1
SHC/RasGAP activates or gives rise to (+) RAS family/GDP
Rho family GTPase activates or gives rise to (+) Rho Family GTPase-active
SH2B family/GRB2/SOS1 is a complex of NGF/NGFR-active, GRB2/SOS1, SH2B family
SH2B family/GRB2/SOS1 activates or gives rise to (+) RAS family/GTP
NGF (dimer)/TRKA is a complex of MAGED1, NGFR, SH2B1 (homopentamer), NTRK1, NGF (dimer)
NGF (dimer)/TRKA activates or gives rise to (+) RhoG/GTP; SHC 2-3; RASGRF1; DNAJA3
NGF (dimer)/TRKA/FAIM is a complex of FAIM, NGF (dimer)/TRKA
NGF (dimer)/TRKA/FAIM promotes (+) MAPKKK cascade (process)
DNAJA3 promotes (+) neuron projection morphogenesis (process)
NGF (dimer)/TRKA/MATK is a complex of MATK, NGF (dimer)/TRKA
NGF (dimer)/TRKA/MATK activates or gives rise to (+) ERK1-2-active
RASGRF1 activates or gives rise to (+) RAS family/GTP; PAK1
NGF (dimer)/TRKA/GIPC/GAIP is a complex of DYNLT1, DNM1, RGS19, GIPC1, NGF (dimer)/TRKA
NGF (dimer)/TRKA/GIPC/GAIP suppresses (-) MAPKKK cascade (process)
SHC 2-3/Grb2 is a complex of GRB2, SHC 2-3
SHC 2-3/Grb2 promotes (+) MAPKKK cascade (process)
SHC 2-3/Grb2 suppresses (-) neuron apoptosis (process)
NGF (dimer)/TRKA/GRIT is a complex of RICS, NGF (dimer)/TRKA
NGF (dimer)/TRKA/GRIT activates or gives rise to (+) Rho Family GTPase-active
RhoG/GTP/ELMO1/DOCK1 is a complex of DOCK1, ELMO1, RhoG/GTP
RhoG/GTP/ELMO1/DOCK1 activates or gives rise to (+) PAK1
FRS2 family/SHP2 is a complex of NGF/NGFR-active, SHP2, FRS2 family-active
FRS2 family/SHP2/GRB2/SOS1 is a complex of GRB2/SOS1, FRS2 family/SHP2
FRS2 family/SHP2/GRB2/SOS1 activates or gives rise to (+) RAS family/GTP
FRS2 family/SHP2/CRK family is a complex of NGF/NGFR-active, CRK family, FRS2 family/SHP2
FRS2 family/SHP2/CRK family/C3G/GAB2 is a complex of GAB2, RAPGEF1, FRS2 family/SHP2/CRK family
FRS2 family/SHP2/CRK family/C3G/GAB2 activates or gives rise to (+) Rap1/GTP
NGF (dimer)/TRKA/p62/Atypical PKCs is a complex of Atypical PKCs, SQSTM1, NGF (dimer)/TRKA
STAT3 (dimer) is a complex of NGF/NGFR-active, STAT3
STAT3 (dimer) activates transcription of (+) CCND1
STAT3 (dimer) promotes (+) neuron projection morphogenesis (process)
RAS family/GTP activates or gives rise to (+) RAS family/GDP
RAS family/GTP/Tiam1 is a complex of NT3 (dimer)/TRKC, TIAM1, RAS family/GTP
RAS family/GTP/Tiam1 activates or gives rise to (+) PAK1
PAK1 promotes (+) neuron projection morphogenesis (process); Schwann cell development (process)
RAS family/GTP/PI3K is a complex of RAS family/GTP, PI3K
RAS family/GDP activates or gives rise to (+) GDP; RAS family/GTP